Organism: Homo sapiens
EC: 1.14.11.33
Location: Nucleus
General function: Involved in oxidoreductase activity
Specific function: Dioxygenase that repairs alkylated DNA and RNA containing 1-methyladenine and 3-methylcytosine by oxidative demethylation. Can also repair alkylated DNA containing 1-ethenoadenine (in vitro). Has strong preference for double-stranded DNA. Has low efficiency with single-stranded substrates. Requires molecular oxygen, alpha-ketoglutarate and iron.
Domains: 2OG-FeII_Oxy (PF03171)

Reactions
DNA-base-CH(3) + Oxoglutaric acid + Oxygen = DNA-base + Formaldehyde + Succinic acid + CO(2) (experimental data)

Associated metabolites
Fe2+; 2-Ketobutyric acid; Ascorbic acid (PMID 17139284, 17016423); Oxoglutaric acid; Oxygen; Formaldehyde; Succinic acid

Gene Ontology
Biological process: oxidative DNA demethylation; DNA dealkylation involved in DNA repair
Cellular component: nucleoplasm
Function: oxidoreductase activity; catalytic activity
Molecular function: ferrous iron binding; oxidoreductase activity, acting on single donors with incorporation of molecular oxygen, incorporation of two atoms of oxygen; cytosine C-5 DNA demethylase activity; DNA-N1-methyladenine dioxygenase activity

References
PMID 15489334, PMID 12486230, PMID 12594517, PMID 16174769, PMID 18519673, PMID 18432238, PMID 20223766

Protein: Alpha-ketoglutarate-dependent dioxygenase alkB homolog 2 (gene ALKBH2, UniProt Q6NS38, HMDBP08668, locus 12q24.11); also called Alkylated DNA repair protein alkB homolog 2, Oxy DC1, DNA oxidative demethylase ALKBH2